L-proline biosynthesis in Xylella fastidiosa (strain M23)

Class: Amino-acid biosynthesis

Sub-pathway: L-glutamate 5-semialdehyde from L-glutamate
Step 1 of 2: Glutamate 5-kinase, gene proB (XfasM23_0290), UniProt B2I7L1, EC 2.7.2.11
  L-glutamate + ATP = L-glutamyl 5-phosphate + ADP [RHEA:14877]
  Location: Cytoplasm
  Evidence for the pathway: by sequence model
Step 2 of 2: Gamma-glutamyl phosphate reductase, gene proA (XfasM23_0291), UniProt B2I7L2, EC 1.2.1.41
  L-glutamate 5-semialdehyde + phosphate + NADP(+) = L-glutamyl 5-phosphate + NADPH + H(+) [RHEA:19541]
  Location: Cytoplasm
  Function: Catalyzes the NADPH-dependent reduction of L-glutamate 5-phosphate into L-glutamate 5-semialdehyde and phosphate. The product spontaneously undergoes cyclization to form 1-pyrroline-5-carboxylate.
  Evidence for the pathway: by sequence model
